MNXR158179: reaction in the MetaNetX namespace

Reaction: 3-[(3aS,4S,5R,7aS)-5-hydroxy-7a-methyl-1-oxo-octahydro-1H-indene-4-carboxylate (MNXM1093172) + acetyl-CoA (MNXM1104266) = 3-[(3aS,4S,5R,7aS)-5-hydroxy-7a-methyl-1-oxo-octahydro-1H-inden-4-yl]-3-oxopropanoyl-CoA (MNXM1093177) + H2O (WATER)
Not balanced or not checked.
Compounds:
- 3-[(3aS,4S,5R,7aS)-5-hydroxy-7a-methyl-1-oxo-octahydro-1H-indene-4-carboxylate (MNXM1093172; biggM:hia)
- acetyl-CoA (MNXM1104266; chebi:57288), C23H34N7O17P3S, charge -4, SMILES CC(=O)SCCNC(=O)CCNC(=O)[C@H](O)C(C)(C)COP(=O)([O-])OP(=O)([O-])OC[C@H]1O[C@@H](N2C=NC3=C2N=CN=C3N)[C@H](O)[C@@H]1OP(=O)([O-])[O-]
- 3-[(3aS,4S,5R,7aS)-5-hydroxy-7a-methyl-1-oxo-octahydro-1H-inden-4-yl]-3-oxopropanoyl-CoA (MNXM1093177; biggM:hipocoa)
- H2O (WATER; mnx:WATER), H2O, charge 0, SMILES [H]O[H]

The same reaction in each source database:
- BiGG HIAA: Acetyl-CoA + 3-[(3aS,4S,5R,7aS)-5-hydroxy-7a-methyl-1-oxo-octahydro-1H-indene-4-carboxylate = H2O H2O + 3-[(3aS,4S,5R,7aS)-5-hydroxy-7a-methyl-1-oxo-octahydro-1H-inden-4-yl]-3-oxopropanoyl-CoA
